Drug group: Goserelin
KEGG drug group DG00731

Class:
- Hormonal agent
- DG01494  Gonadotropin-releasing hormone receptor agonist

Members:
- D04405  Goserelin (USAN/INN)
- D00573  Goserelin acetate (JP19/USP)  <JP/US>

Comment:
- ATC code: L02AE03
